Regulon: NtrC regulon
Species: Saccharophagus degradans 2-40
Database: RegPrecise 3
Biological process: Nitrogen assimilation
Effector: Phosphorylated NtrB, signal histidine kinase
Regulator family: Fis
Regulator locus tag: Sde_0499
Regulog: NtrC - Oceanospirillales/Alteromonadales
Regulator type: Transcription factor
Regulation mode: activator (repressor)
Size: 14 genes in 4 operons
Method: comparative genomics reconstruction; positions are relative to the first gene's start codon

Regulated operons:
Operon ureD-ureA-ureB-ureC-ureE-ureF-ureG-ureJ
  Sites: TGCACAATAATGGTGTT at -160 (score 4.5); CGCGCCCACTTGGTGCG at -137 (score 4.4)
  ureD (Sde_0218): Urease accessory protein, UreD
  ureA (Sde_0219): Urease, gamma subunit (EC 3.5.1.5)
  ureB (Sde_0220): Urease, beta subunit (EC 3.5.1.5)
  ureC (Sde_0221): Urease, alpha subunit (EC 3.5.1.5)
  ureE (Sde_0222): Urease accessory protein, UreE
  ureF (Sde_0223): Urease accessory protein, UreF
  ureG (Sde_0224): Urease accessory protein, UreG
  ureJ (Sde_0225): Urease accessory protein, UreJ
Operon PF09694-glnK-amtB
  Site: TGCACCATATTTGTGCC at -193 (score 5.1)
  PF09694 (Sde_0231): Conserved hypothetical protein, nitrogen assimilation associated
  glnK (Sde_0232): Nitrogen regulatory protein P-II
  amtB (Sde_0233): Ammonium transporter
Operon glnA
  Site: CGCACCACTTCAGTGCA at -273 (score 5.1)
  glnA (Sde_0502): Glutamine synthetase type I (EC 6.3.1.2)
Operon ntrB-ntrC
  Site: CGCACCATATTGAAGCA at -307 (score 4.9)
  ntrB (Sde_0500): Nitrogen regulation protein NR(II) (EC 2.7.3.-)
  ntrC (Sde_0499): Nitrogen regulation protein NR(I), Fis family
